pobilukast
Homo sapiens, Comparative Toxicogenomics Database, MeSH C052393

Pobilukast binds to protein:
- CYSLTR1 (PMID 10825389)

Pobilukast results in decreased activity of protein:
- CYSLTR1 (PMID 8111568)

Interactions in context:
- pobilukast binds to and results in decreased activity of CYSLTR1 protein (PMID 9152370)
- pobilukast inhibits the reaction [Leukotriene C4 binds to CYSLTR1 protein] (PMID 10825389)
- pobilukast inhibits the reaction [Leukotriene D4 binds to and results in increased activity of CYSLTR1 protein] (PMID 9620942)
- pobilukast inhibits the reaction [[Leukotriene D4 binds to and results in increased activity of CYSLTR1 protein] which results in increased abundance of Calcium] (PMID 10462554)
- pobilukast inhibits the reaction [Leukotriene D4 binds to CYSLTR1 protein] (PMID 10825389)
- pobilukast inhibits the reaction [Leukotriene D4 results in increased phosphorylation of and results in increased activity of PDGFRB protein] (PMID 12223454)
- pobilukast inhibits the reaction [Leukotriene D4 results in increased activity of SRC protein] (PMID 12223454)

Effects on cell and tissue processes:
- pobilukast inhibits the reaction [Leukotriene D4 promotes the reaction [EGF protein results in increased DNA synthesis involved in mitotic DNA replication]], in Respiratory System, Muscle, Smooth, Cells, Cultured (PMID 9730873)
- pobilukast inhibits the reaction [Leukotriene D4 results in increased smooth muscle contraction], in Respiratory System, Muscle, Smooth, Cells, Cultured (PMID 9730873)
